SLAMF7 (SLAM family member 7)
Signalling relations curated in SPIKE. Organism: Homo sapiens.

- Interacts with: TRIP12 (Y2H) [PMID 12421765]; SETDB1 (Y2H) [PMID 12421765]; LUC7L2 (Y2H) [PMID 16169070]; MCM3AP (Y2H) [PMID 12421765]; SLK (Y2H) [PMID 12421765]